Reaction: H2O + Leu-Pro-Ala <-> Leucine + Pro-Ala (SABIO-RK)

Ashbya gossypii: Xaa-Pro aminopeptidase (EC 3.4.11.9), AGOS_ACL028W (Q75CD7). Source: Structure of the human aminopeptidase XPNPEP3 and comparison of its in vitro activity with Icp55 orthologs: Insights into diverse cellular processes (PMID 28476889).
  Leu-Pro-Ala + H2O => Leucine + Pro-Ala; cofactor Mn2+; rate law Michaelis-Menten; recombinant; 55 °C; concentration(Leu-Pro-Ala) 0.002 to 0.005 M, concentration(Mn2+) 0.001 M, Km(Leu-Pro-Ala) 0.00393 ± 0.00021 M, kcat 173.3 ± 5.6 s^-1
Gibberella zeae: Xaa-Pro aminopeptidase (EC 3.4.11.9), FGRAMPH1_01T27409 (I1RY72). Source: Structure of the human aminopeptidase XPNPEP3 and comparison of its in vitro activity with Icp55 orthologs: Insights into diverse cellular processes (PMID 28476889).
  Leu-Pro-Ala + H2O => Pro-Ala + Leucine; cofactor Mn2+; rate law Michaelis-Menten; recombinant; 55 °C; Km(Leu-Pro-Ala) 0.00153 ± 0.00019 M, kcat 93.79 ± 5.62 s^-1, concentration(Leu-Pro-Ala) 0.002 to 0.005 M, concentration(Mn2+) 0.001 M
Homo sapiens: Xaa-Pro aminopeptidase (EC 3.4.11.9), XPNPEP3 (Q9NQH7). Source: Structure of the human aminopeptidase XPNPEP3 and comparison of its in vitro activity with Icp55 orthologs: Insights into diverse cellular processes (PMID 28476889).
  H2O + Leu-Pro-Ala => Leucine + Pro-Ala; cofactor Mn2+; rate law Michaelis-Menten; recombinant; 55 °C; Km(Leu-Pro-Ala) 0.00245 ± 0.00042 M, kcat 302.4 ± 28.3 s^-1, concentration(Leu-Pro-Ala) 0.002 to 0.005 M, concentration(Mn2+) 0.001 M